Pathway: dimethylallyl diphosphate biosynthesis
Organism: Tropheryma whipplei (strain TW08/27) (Whipple's bacillus)

Class: Isoprenoid biosynthesis

Sub-pathway: dimethylallyl diphosphate from (2E)-4-hydroxy-3-methylbutenyl diphosphate
Step 1 of 1: 4-hydroxy-3-methylbut-2-enyl diphosphate reductase, gene ispH (TW664), UniProt Q83NB2, EC 1.17.7.4
  isopentenyl diphosphate + 2 oxidized [2Fe-2S]-[ferredoxin] + H2O = (2E)-4-hydroxy-3-methylbut-2-enyl diphosphate + 2 reduced [2Fe-2S]-[ferredoxin] + 2 H(+) [RHEA:24488]
  dimethylallyl diphosphate + 2 oxidized [2Fe-2S]-[ferredoxin] + H2O = (2E)-4-hydroxy-3-methylbut-2-enyl diphosphate + 2 reduced [2Fe-2S]-[ferredoxin] + 2 H(+) [RHEA:24825]
  Cofactors: [4Fe-4S] cluster
  Evidence for the pathway: by sequence model
